Chronic THC exposure during adolescence is associated with persistent behavioral disorders in adulthood including social interaction/cognition deficits, cognitive filtering disturbances, memory deficits and anxiety
Effects of Adolescent THC Exposure on the Prefrontal GABAergic System: Implications for Schizophrenia-Related Psychopathology. Justine Renard, et al. Front Psychiatry. 2018;9:281. PMC6036125, F2

Chronic THC exposure during adolescence is associated with persistent behavioral disorders in adulthood including social interaction/cognition deficits, cognitive filtering disturbances, memory deficits and anxiety. These behavioral disorders were accompanied by alterations in signaling pathway and synaptic plasticity markers and hyperDAergic activity in the mesocorticolimbic pathway, resembling schizophrenia.
